Possible Homo sapiens genes, matched automatically to the figure's text: LRP6, LRP5, CTNNB1, TCF4

Caption: One of the possible mechanisms of MFSD to alleviate the damage of high glucose to podocytes. In high glucose environment, Wnt/β-catenin signaling pathway is activated, and β-catenin accumulates in cells and finally participates in nuclear transcription of downstream proteins, inhibits transcription and production of p62/SQSTM1, and restricts autophagy. MFSD inhibits the activation of Wnt/β-catenin signaling pathway and prevents the autophagy process from being restricted.
Paper: Alleviation by Mahuang Fuzi and Shenzhuo Decoction in High Glucose-Induced Podocyte Injury by Inhibiting the Activation of Wnt/β-Catenin Signaling Pathway, Resulting in Activation of Podocyte Autophagy. Haoran Dai, et al. Evid Based Complement Alternat Med. 2020;2020:7809427. PMC7486640, F5
Pathway figure: One of the possible mechanisms of MFSD to alleviate the damage of high glucose to podocytes
